RAB44 (Homo sapiens): relations recorded in Comparative Toxicogenomics Database

RAB44 is affected by Resveratrol [PMID 23557933]; aristolochic acid A [PMID 33212167]; atrazine [PMID 22378314]; bisphenol A [PMID 31601247]; cisplatin [PMID 27594783]; fulvestrant [PMID 31601247]; sodium arsenite [PMID 29301061].